(2Z,4S,5R)-2-Amino-4,5,6-trihydroxyhex-2-enoate
KEGG compound C20844

## Properties
* Formula: C6H11NO5
* Exact mass: 177.0637
* Mol weight: 177.16

## Reactions
* 2-Amino-2-deoxy-D-gluconate <=> (2Z,4S,5R)-2-Amino-4,5,6-trihydroxyhex-2-enoate + H2O (R10773, EC 4.3.1.9)
* (2Z,4S,5R)-2-Amino-4,5,6-trihydroxyhex-2-enoate <=> (4S,5R)-4,5,6-Trihydroxy-2-iminohexanoate (R10774, EC 4.3.1.9)

## Cross-references
* PubChem: 254741310
